(3R)-((2,3-dihydro-5-methyl-3-((4-morpholinyl)methyl)pyrrolo-(1,2,3-de)-1,4-benzoxazin-6-yl)(1-naphthalenyl))methanone
organism not stated, Comparative Toxicogenomics Database, MeSH C070417

(3R)-((2,3-dihydro-5-methyl-3-((4-morpholinyl)methyl)pyrrolo-(1,2,3-de)-1,4-benzoxazin-6-yl)(1-naphthalenyl))methanone results in decreased expression of mRNA:
- IL6, TNF (PMID 15380375)

(3R)-((2,3-dihydro-5-methyl-3-((4-morpholinyl)methyl)pyrrolo-(1,2,3-de)-1,4-benzoxazin-6-yl)(1-naphthalenyl))methanone results in decreased phosphorylation of protein:
- TRPV1 (PMID 18234885)

Interactions in context:
- (3R)-((2,3-dihydro-5-methyl-3-((4-morpholinyl)methyl)pyrrolo-(1,2,3-de)-1,4-benzoxazin-6-yl)(1-naphthalenyl))methanone binds to and results in increased activity of CNR1 protein (PMID 12539206, 17220914, 18234885)
- (3R)-((2,3-dihydro-5-methyl-3-((4-morpholinyl)methyl)pyrrolo-(1,2,3-de)-1,4-benzoxazin-6-yl)(1-naphthalenyl))methanone binds to and results in increased activity of CNR2 protein (PMID 17220914, 18234885)
- (3R)-((2,3-dihydro-5-methyl-3-((4-morpholinyl)methyl)pyrrolo-(1,2,3-de)-1,4-benzoxazin-6-yl)(1-naphthalenyl))methanone results in decreased phosphorylation of and results in decreased degradation of NFKBIA protein (PMID 15380375)
